MIR1202 (Homo sapiens): relations recorded in Comparative Toxicogenomics Database

MIR1202 is affected by biphenyl-4-amine [PMID 24857880]; doxorubicin [PMID 26842497].